Level of organisation: Tissue
Component: process acidosis (MP:0003031), action increased
Component: process hypovolemia (MP:0010128), action increased
Component: object organ (UBERON:0000062), action functional change
Component: process wellness/fitness trait (VT:1000152), action decreased
Component: process mortality (D009026), action increased
Upstream events: Blood loss and development of anemia, Impaired oxygen delivery and nutrient delivery to tissue, impaired carbon dioxide and waste product removal
Downstream events: Impaired recruitment , Population trajectory

Name: Reduced fitness or even mortality, Acidosis, hypovolemic shock and organ dysfunction
Key event 1135, AOP-Wiki

Part of:
- Anticoagulant rodenticide inhibition of vitamin K epoxide reductase resulting coagulopathy and hemorrhage (AOP 187, as key event)